Curated chemical-gene interactions, Comparative Toxicogenomics Database
Organism: Rattus norvegicus

The compound results in increased expression of protein:
- Gclc, Gsta1, Gsta2, Gsta3, Gsta5 (PMID 16574296)

The compound results in increased localization of protein:
- Nfe2l2 (PMID 16574296)

Interactions in context:
- [the compound results in increased activity of NFE2L2 protein] which results in increased expression of GCLC protein (PMID 16574296)

Compound: quercetin 3-arabinopyranoside (MeSH C428865)
